Risdiplam
Mus musculus, Comparative Toxicogenomics Database, MeSH C000629884

Effects on cell and tissue processes:
- Risdiplam affects RNA splicing, in Brain (PMID 30519476)
- Risdiplam affects RNA splicing, in Muscles (PMID 30519476)
